TSACC (Homo sapiens): relations recorded in Comparative Toxicogenomics Database

TSACC is affected by 2,3,7,8-tetrachlorodibenzodioxine [PMID 27913140]; S-(1,2-dichlorovinyl)-L-cysteine [PMID 35811015]; benzo[a]pyrene [PMID 22316170]; cisplatin [PMID 27392435]; lipopolysaccharide [PMID 35811015]; urethane [PMID 28818685]; valproic acid [PMID 29154799].